dibenzyl trisulfide
Homo sapiens, Comparative Toxicogenomics Database, MeSH C495415

Dibenzyl trisulfide results in decreased activity of protein:
- CYP1A1, CYP1B1 (PMID 33774063)
